Pathway figure: A model for persistent and injury- or degeneration-induced neurogenesis in the zebrafish central retina
Paper: Genetic Dissection Reveals Two Separate Pathways for Rod and Cone Regeneration in the Teleost Retina. Ann C. Morris, et al. Dev Neurobiol. ;68(5):605-619. PMC2801137, F7
Text mining of the figure suggests these Homo sapiens genes: GCLC, GCA, GMCL1, GMCL2, NR2E3, KNTC1

Caption: A model for persistent and injury- or degeneration-induced neurogenesis in the zebrafish central retina. In a wild type, uninjured retina, slowly dividing stem cells in the INL (orange), which are derived from a subset of neurogenic Müller glia, give rise to committed rod progenitor cells that express Nr2e3 (green, pathway A). The INL progenitors migrate to the ONL where they are further amplified as rod progenitor cells (purple) and differentiate into mature rods (red). In response to rod photoreceptor degeneration alone, the rod progenitors of pathway A increase their proliferation in the absence of proliferation in the INL. In response to degeneration of the cone photoreceptors, damage to both rods and cones, or death of other inner retinal neurons, Müller glia re-enter the cell cycle to produce neurogenic clusters (green, pathway B) in the INL that migrate to the correct laminar position and differentiate into multiple retinal cell types (red).
